Salmonella enterica serotype O:9,46 O antigen biosynthesis

Organisms with evidence: Salmonella enterica subsp. enterica serovar Typhimurium, Sinorhizobium meliloti 1021
Source: MetaCyc
The source copy stores no step order; order and directions below are inferred from shared metabolites.

Identifier: PWY-8197
Synonyms: group D2 Salmonella O antigen biosynthesis
Pathway class: O-Antigen Biosynthesis
Expected taxonomic range: Bacteria
Key reactions: GDP-Man:alpha-L-Rha-(1,3)-alpha-D-Gal-PP-Und beta-mannosyltransferase

Reactions in order:
1. UDP-α-D-galactose + di-trans,octa-cis-undecaprenyl phosphate => α-D-galactosyl-diphosphoundecaprenol + UMP (EC 2.7.8.6; 2.7.8.6-RXN)
   enzyme: undecaprenyl-phosphate galactose phosphotransferase [Salmonella enterica], encoded by rfbP (STM2082)
   enzyme: undecaprenyl-phosphate galactose phosphotransferase [Sinorhizobium meliloti], encoded by exoY (RB1069); located in inner membrane (sensu Gram-negative Bacteria)
2. dTDP-β-L-rhamnose + α-D-galactosyl-diphosphoundecaprenol => α-L-Rha-(1→3)-α-D-Gal-PP-Und + dTDP + H+ (EC 2.4.1.377; RXN-21844)
   enzyme: dTDP-Rha:alpha-D-Gal-diphosphoundecaprenol alpha-1,3-rhamnosyltransferase, gene not recorded
3. GDP-α-D-mannose + α-L-Rha-(1→3)-α-D-Gal-PP-Und => beta-D-Man--(1->4)-alpha-L-Rha-(1->3)-alpha-D-Gal-PP-Und + GDP + H+ (EC 2.4.1.383; RXN-21852)
   enzyme: GDP-Man:alpha-L-Rha-(1,3)-alpha-D-Gal-PP-Und beta-mannosyltransferase, gene not recorded
4. CDP-α-tyvelose + beta-D-Man--(1->4)-alpha-L-Rha-(1->3)-alpha-D-Gal-PP-Und => alpha-D-Tyv-(1->3)-beta-D-Man-(1->4)-alpha-L-Rha-(1->3)-alpha-D-Gal-PP-Und + CDP + H+ (EC 2.4.1.60; RXN-21853)
   enzyme: tyvelosyl transferase, gene not recorded
5. alpha-D-Tyv-(1->3)-beta-D-Man-(1->4)-alpha-L-Rha-(1->3)-alpha-D-Gal-PP-Und + H+ [out] => alpha-D-Tyv-(1->3)-beta-D-Man-(1->4)-alpha-L-Rha-(1->3)-alpha-D-Gal-PP-Und [out] + H+ (TRANS-RXN-434)
   enzyme: Salmonella enterica O:9,46 antigen repeat unit flippase, gene not recorded
6. 2 alpha-D-Tyv-(1->3)-beta-D-Man-(1->4)-alpha-L-Rha-(1->3)-alpha-D-Gal-PP-Und => Salmonella enterica serotype O:9,46 O antigen + di-trans,octa-cis-undecaprenyl diphosphate + H+ (EC 2.4.99.-; RXN-22034)
   enzyme: Salmonella O:9,46 antigen polymerase, gene not recorded
   follows step 4

Genes (2): rfbP, exoY
